secoisolariciresinol
Mus musculus, Comparative Toxicogenomics Database, MeSH C060283

Effects on cell and tissue processes:
- secoisolariciresinol results in decreased astrocyte cell migration, in Brain, Astrocytes, Cells, Cultured (PMID 24963869)
- secoisolariciresinol results in increased neuron projection development, in Cerebellum, Neurons, Cells, Cultured (PMID 24963869)
- secoisolariciresinol results in increased neuron projection development, in Spinal Cord, Motor Neurons, Cells, Cultured (PMID 24963869)
- secoisolariciresinol results in increased neuron projection development, in Ganglia, Spinal, Neurons, Cells, Cultured (PMID 24963869)
- secoisolariciresinol results in increased Schwann cell development, in Ganglia, Spinal, Schwann Cells, Cells, Cultured (PMID 24963869)
